Organism: Homo sapiens
Source: OmniPath curated transcription factor targets

Targets, with the resources that list them (1):
- CDKN2A (cyclin dependent kinase inhibitor 2A): CollecTRI, DoRothEA, HTRI, HTRIdb; PMID 19340300

Transcription factor: DMRTA1 (DMRT like family A1)
